Relations of Homo sapiens FCRL3 in Comparative Toxicogenomics Database, through Pathway Commons
This database curates links between chemicals and genes. Its gene-to-gene pairs are inferred by rule, often only because both genes are linked to the same chemical, so the cited papers may not show a direct effect.

FCRL3 is affected by (-)-epigallocatechin 3-gallate [PMID 31195006]; CGP 52608 [PMID 28238834]; amiodarone [PMID 19774075]; benzo[a]pyrene [PMID 22316170, 27901495]; bisphenol A [PMID 31601247]; caffeine [PMID 31195006]; nickel atom [PMID 24768652, 25583101]; valproic acid [PMID 29154799]; zoledronic acid [PMID 24714768].
FCRL3 is in a complex with RORA.